Chlorpropham
Mus musculus, Comparative Toxicogenomics Database, MeSH D002748

Interactions in context:
- ABCC1 protein results in decreased susceptibility to Chlorpropham (PMID 12765240)
- Chlorpropham binds to and results in increased activity of AHR protein (PMID 18835618)
- [Chlorpropham binds to and results in decreased activity of PTGS2 protein] which results in decreased chemical synthesis of and results in decreased secretion of Prostaglandin D2 (PMID 26359731)

Effects on cell and tissue processes:
- Chlorpropham results in increased negative regulation of prostaglandin biosynthetic process, in Sertoli Cells, Cell Line (PMID 26359731)
